carboxylate reductase (NADP+)
EC 1.2.1.30
Class: Oxidoreductases > Acting on the aldehyde or oxo group of donors > With NAD+ or NADP+ as acceptor
Systematic name: aryl-aldehyde:NADP+ oxidoreductase (ATP-forming)
Also called: aromatic acid reductase; aryl-aldehyde dehydrogenase (NADP+)

[Reaction]
- an aromatic aldehyde + NADP+ + AMP + diphosphate = an aromatic acid + NADPH + H+ + ATP

[Reactions in KEGG]
- Aromatic aldehyde + AMP + Diphosphate + NADP+ <=> Aromatic acid + NADPH + ATP + H+ (R01490)

[Substrates]
- aromatic aldehyde; NADP+; AMP; diphosphate

[Products]
- aromatic acid; NADPH; H+; ATP

[Comment]
- The enzyme contains an adenylation domain, a phosphopantetheinyl binding domain, and a reductase domain, and requires activation by attachment of a phosphopantetheinyl group. The enzyme activates its substrate to an adenylate form, followed by a transfer to the phosphopantetheinyl binding domain. The resulting thioester is subsequently transferred to the reductase domain, where it is reduced to an aldehyde and released.

[History]
- EC 1.2.1.30 created 1972, modified 2019

[References]
- Gross GG and Zenk MH. [Reduction of aromatic acids to aldehydes and alcohols in the cell-free system. 1. Purification and properties of aryl-aldehyde: NADP-oxidoreductase from Neurospora crassa] Eur J Biochem 8:413-9 (1969) PMID:4389863
- Gross GG. Formation and reduction of intermediate acyladenylate by aryl-aldehyde. NADP oxidoreductase from Neurospora crassa. Eur J Biochem 31:585-92 (1972) PMID:4405494
- Venkitasubramanian P et al. Reduction of carboxylic acids by Nocardia aldehyde oxidoreductase requires a phosphopantetheinylated enzyme. J Biol Chem 282:478-85 (2007) PMID:17102130
- Stolterfoht H et al. Four distinct types of E.C. 1.2.1.30 enzymes can catalyze the reduction of carboxylic acids to aldehydes. J Biotechnol 257:222-232 (2017) PMID:28223183
